Dichlorvos
Musca domestica, Comparative Toxicogenomics Database, MeSH D004006

Interactions in context:
- ACHE protein mutant form affects the susceptibility to Dichlorvos (PMID 22129396)
- ACHE protein mutant form results in decreased susceptibility to Dichlorvos (PMID 11563981)
